Lactose degradation in Streptococcus mutans serotype c (strain ATCC 700610 / UA159)

Class: Carbohydrate metabolism

Sub-pathway: D-galactose 6-phosphate and beta-D-glucose from lactose 6-phosphate
Step 1 of 1: 6-phospho-beta-galactosidase, gene lacG (SMU_1490), UniProt P50978, EC 3.2.1.85
  a 6-phospho-beta-D-galactoside + H2O = D-galactose 6-phosphate + an alcohol [RHEA:24568]
  Evidence for the pathway: by sequence model
